ENV9, Env9p (Saccharomyces cerevisiae S288c)
============================================

Lipid-related gene in the LIPID MAPS Proteome Database (LMP007283). Gene ID 854420. UniProt Q08651.

Synonyms: -
EC Number: 1.1.1.-
Disruption Phenotype: Exhibits lumenal vesicles within vacuoles suggestive of vacuole fusion/fission defects. Leads to internal accumulation of precursor CPY
Disruption Phenotype: Exhibits lumenal vesicles within vacuoles suggestive of vacuole fusion/fission defects. Leads to internal accumulation of precursor CPY. {ECO:0000269 PubMed:21912603}.
Function: Probable dehydrogenase required for replication of Brome mosaic virus. Involved in vacuolar processing and morphology
Function: Probable dehydrogenase required for replication of Brome mosaic virus. Involved in vacuolar processing and morphology. {ECO:0000269 PubMed:14671320, ECO:0000269 PubMed:21912603}.
Ptm: N-glycosylated
Ptm: N-glycosylated. {ECO:0000269 PubMed:19756047}.
Similarity: Belongs to the short-chain dehydrogenases/reductases (SDR) family
Similarity: Belongs to the short-chain dehydrogenases/reductases (SDR) family. {ECO:0000305}.
Subcellular Location: Lipid droplet {ECO:0000269 PubMed:14562095}. Membrane {ECO:0000305}; Multi-pass membrane protein {ECO:0000305}.
Subcellular Location: Lipid droplet . Membrane {ECO:0000305}; Multi-pass membrane protein .
GO function: oxidoreductase activity (ISS)
GO process: vacuolar protein processing (IMP); vacuole organization (IMP)
GO component: integral component of membrane (IEA); lipid particle (IEA)
Domains: Glucose/ribitol dehydrogenase; NAD(P)-binding domain; Short-chain dehydrogenase/reductase SDR